Caption: Dietary LC-O3PUFAs target the metabolism of carnosine and homocarnosine, as evidenced by increased levels of alanine, carnosine, homocarnosine, and 4-guanidinobutanoate in the spinal cord of animals fed with LC-O3PUFAs. The diet rich in LC-O3PUFAs also altered the glutamine-glutamate cycling. A distinctive group of amino acid systems were affected by the diet, including threonine and tryptophan. In particular, animals fed with LC-O3PUFAs showed dramatic increases in the levels of kynurenines, which can regulate mitochondrial homeostasis and oxidative stress, inflammation, and glutamate excitotoxicity through NMDA receptor inhibition. Notably, the diet increased the levels of ornithine and urea, while decreasing glucose and glucose-6-P levels, showing selective alterations in the spinal cord cell bioenergetics. This support that LC-O3PUFAs fuel energy production largely by oxidative phosphorylation via the tricarboxylic acid (TCA) cycle and pentose phosphate pathway (PPP) rather than glycolysis, which are essential pathways for the synthesis of necessary macromolecules (i.e. amino acids, neurotransmitters, glutathione, nucleosides and lipids required for assembling new cells). These pathways may represent important mechanisms by which dietary LC-O3PUFAs confer prophylaxis against neurodegeneration and dysfunction in SCI. This reservoir of protective molecules and antioxidant bioavailability is expected to make neurons and glia more resistant against calcium overload, glutamate toxicity, and cell death following SCI. Metabolites in red increased with the dietary intervention. Features in green decreased with the LC-O3PUFA diet when compared to controls. Putative enzymatic/receptor targets are highlighted in red ovals. Abbreviations: AA, amino acid (polar); GABA, gamma-aminobutyrate; NADPH, nicotinamide adenine dinucleotide phosphate; NMDA, N-methyl-D-aspartate; PPP, pentose phosphate pathway; R5P, ribose 5-phosphate; Thr, threonine.
Paper: Neurorestorative targets of dietary long-chain omega-3 fatty acids in neurological injury. Johnny D. Figueroa, et al. Mol Neurobiol. ;50(1):197-213. PMC4183712, F5
Pathway figure: Neurorestorative targets of dietary long-chain omega-3 fatty acids in neurological injury
